CSE1 (SGD:S000003207)
Organism: Saccharomyces cerevisiae S288C
Type: Gene Ontology causal activity model

Annotated activities:
- CSE1 acts in snRNA import into nucleus [PMID 31189105]
- CSE1 acts in protein export from nucleus [PMID 9857050]
- CSE1 has nuclear export signal receptor activity; input SRP1 [PMID 9857050]
- CSE1 has nuclear export signal receptor activity [PMID 9857050]
Other statements:
- CSE1 (located in nuclear envelope) [PMID 9857050]